Organism: Methylorubrum extorquens (strain CM4 / NCIMB 13688) (Methylobacterium extorquens)

Member: Anhydro-N-acetylmuramic acid kinase, gene anmK (Mchl_3214), UniProt B7KT22, EC 2.7.1.170
  1,6-anhydro-N-acetyl-beta-muramate + ATP + H2O = N-acetyl-D-muramate 6-phosphate + ADP + H(+) [RHEA:24952]
  Function: Catalyzes the specific phosphorylation of 1,6-anhydro-N-acetylmuramic acid (anhMurNAc) with the simultaneous cleavage of the 1,6-anhydro ring, generating MurNAc-6-P. Is required for the utilization of anhMurNAc either imported from the medium or derived from its own cell wall murein, and thus plays a role in cell wall recycling.
  Evidence for the pathway: by sequence model

Pathway: peptidoglycan recycling (cell wall biogenesis) in Methylorubrum extorquens (strain CM4 / NCIMB 13688) (Methylobacterium extorquens).
